# 1,4-Dihydroxy-2-naphthoyl-CoA
KEGG compound C15547

## Properties
- Formula: C32H42N7O19P3S
- Exact mass: 953.1469
- Mol weight: 953.70

## Reactions
- 1,4-Dihydroxy-2-naphthoyl-CoA + H2O <=> 1,4-Dihydroxy-2-naphthoate + CoA (R07262, EC 3.1.2.28)
- 2-Succinylbenzoyl-CoA <=> 1,4-Dihydroxy-2-naphthoyl-CoA + H2O (R07263, EC 4.1.3.36)

## Pathways
- Ubiquinone and other terpenoid-quinone biosynthesis (map00130)
- Metabolic pathways (map01100)
- Biosynthesis of secondary metabolites (map01110)
- Biosynthesis of cofactors (map01240)

## Modules
- Menaquinone biosynthesis, chorismate (+ polyprenyl-PP) => menaquinol (M00116)
- Phylloquinone biosynthesis, chorismate (+ phytyl-PP) => phylloquinol (M00932)

## Cross-references
- PubChem: 17396539
- ChEBI: 52668
- J-GLOBAL: J1.968.560H
